Simplified representation of the AChR pentamer and the N-glycosylation pathway of proteins and CMS-related genes (red color)
The Neuromuscular Junction in Health and Disease: Molecular Mechanisms Governing Synaptic Formation and Homeostasis. Pedro M. Rodríguez Cruz, et al. Front Mol Neurosci. 2020;13:610964. PMC7744297, FIGURE 4

Simplified representation of the AChR pentamer and the N-glycosylation pathway of proteins and CMS-related genes (red color). (A) Adult (red) and fetal (green) acetylcholine receptors and glycosylation sites. The AChR is made up of five subunits arranged around a central pore. Each subunit is composed of an extracellular domain, four transmembrane domains (M1–M4) and a large cytoplasmic loop linking M3 and M4. Each subunit also contains a conserved N-glycosylation consensus sequence (Asn-X-Ser/Thr) located at the N-terminal region (), which is necessary for the correct assembly of AChR pentamers and efficient export to the cell surface. (B) The N-linked glycosylation pathway takes place in the endoplasmic reticulum (ER). The first step is the assembly of the core glycan (N-acetylglucosamine, glucose and mannose) on the lipid dolichol. Next, a number of cytosolic glycosyltransferases proceed to dolichol glycosylation on the cytoplasmic face of the ER: GFPT1 synthesizes UDP-GlcNAc (Uridine diphosphate N-acetylglucosamine); DPAGT1 and the ALG13/14 complex add the first and second N-acetylglucosamine to dolichol. Additional sugar residues are incorporated by ALG2 and other enzymes. Then RFT1 flips the resulting product is flipped into the ER lumen where further sugar moieties are included until the glycan is transferred to asparagine residues of nascent proteins by the multimeric oligosaccharyl transferase complex (OST). DOLK, dolichol kinase; DPM, dolichol-phosphate mannose synthase; Fru-6-P, fructose-6-phosphate; GlcN-6-P, glucosamine-6-phosphate; Glu-6-P, glucose-6-phosphate; GMPPB, GDP-mannose pyrophosphrylase B.

Automatic matches of the figure's words to Homo sapiens gene names (unchecked): GFPT1, GMPPB, ALG11, ALG13, ALG2, DPAGT1, ALG5, DOLK, RFT1, DPM2, DPM1, DPM3, ALG6, ALG12, ALG3, ALG10
